EC 2.3.1.75, long-chain-alcohol O-fatty-acyltransferase (SABIO-RK enzyme)
Other names: acyl-CoA:long-chain-alcohol O-acyltransferase; wax synthase; wax-ester synthase
Class: Transferases > Acyltransferases > Acyltransferases

Reactions measured:
- Acyl-CoA + Long-chain alcohol <-> Coenzyme A + Long-chain ester
- Palmitoyl-CoA + 1-Hexadecanol <-> Coenzyme A + 1-Hexadecyl hexadecanoate